Reaction: 6-Keto-prostaglandin F1alpha + Acceptor <=> 6-Keto-prostaglandin E1 + Reduced acceptor
KEGG reaction R05059

## Equation
6-Keto-prostaglandin F1alpha + Acceptor <=> 6-Keto-prostaglandin E1 + Reduced acceptor

## Compounds
- Acceptor (C00028)
- Reduced acceptor (C00030)
- 6-Keto-prostaglandin F1alpha (C05961, C20H34O6)
- 6-Keto-prostaglandin E1 (C05962, C20H32O6)

## Substrate-product pairs
- 6-Keto-prostaglandin F1alpha / 6-Keto-prostaglandin E1 (RC00154)

## Pathways
- Arachidonic acid metabolism (map00590)
- Metabolic pathways (map01100)
